Compound: 2-Chloroethanol
KEGG compound C06753
Also called: Ethylene chlorohydrin; Glycol chlorohydrin

## Properties
- Formula: C2H5ClO
- Exact mass: 80.0029
- Mol weight: 80.51

## Reactions
- 1,2-Dichloroethane + H2O <=> 2-Chloroethanol + Hydrochloric acid (R05284, EC 3.8.1.5)
- 2-Chloroethanol + 2 Ferricytochrome c <=> Chloroacetaldehyde + 2 Ferrocytochrome c + 2 H+ (R05285, EC 1.1.2.8)
- 2-Chloroethanol + 2 Ferricytochrome cL <=> Chloroacetaldehyde + 2 Ferrocytochrome cL + 2 H+ (R09128, EC 1.1.2.7)

## Pathways
- Chloroalkane and chloroalkene degradation (map00625)
- Metabolic pathways (map01100)
- Microbial metabolism in diverse environments (map01120)

## Cross-references
- CAS: 107-07-3
- PubChem: 8974
- NIKKAJI: J4.050I
